EC 3.4.21.106: hepsin (BRENDA) (part 1 of 3)
Reaction: cleavage after basic amino-acid residues, with Arg strongly preferred to Lys
Class: Hydrolases > Acting on peptide bonds (peptidases) > Serine endopeptidases
Synonyms: hepsin, S01.224, TMPRSS1, transmembrane serine protease 1, type II transmembrane serine protease

Protein:
- Homo sapiens, Rattus norvegicus, Mus musculus, Danio rerio [Leytus 1988, Zhukov 1997, Tsuji 1991a, Srikantan 2002, Tsuji 1991b, Kazama 1995, Kurachi 1994, Torres-Rosado 1993, Somoza 2003, Li 2005, Klezovitch 2004, Nakamura 2006, Matsuo 2008, Kunii 2006, Wu 2007, Pal 2006, Beliveau 2009, Nakamura 2008, Tripathi 2008, Halabian 2009, Owen 2010, Nakama 2010, Li 2009, Chen 2010, Holt 2010]
- further papers [Nandana 2010, Raevskaya 2010, Ganesan 2011, Khandekar 2014]
- chinese hamster; Cricetulus griseus [Kurachi 1994]
- young adult baboon; Papio ursinus [Tsuji 1991a, Tsuji 1991b, Kurachi 1994]
- Hpn (O35453); Mus musculus [Hsu 2012, Brunati 2015]
- HPN (P05981); Homo sapiens [Kirchhofer 2005, Roemer 2004, Miao 2008, Koschubs 2012, Zhang 2015, Niehaus 2015, Kim 2019, Franco 2015, Goswami 2015, Kwon 2016, Subedi 2016, Sroka 2015, Damalanka 2019, Wilkinson 2017]
- HPN (P05981) (chinese patient with hepatocellular carcinoma combined hepatitis B virus infection, strain WhuTJ-37); Homo sapiens [Zhang 2005]

Natural substrates and products:
- biological role in cell growth; Cricetulus griseus, Homo sapiens, Papio ursinus [Kurachi 1994]
- hepsin reduces cell growth, cell invation and soft agar colony formation after expression in PC-3, LNCaP and DU145 cells; Homo sapiens [Srikantan 2002]
- hepatocyte growth factor precursor + H2O -> ?; Homo sapiens [Koschubs 2012]
- Protein + H2O -> ?; Homo sapiens, Rattus norvegicus, Papio ursinus, Cricetulus griseus [Leytus 1988, Zhukov 1997, Tsuji 1991a, Srikantan 2002, Tsuji 1991b, Kazama 1995, Kurachi 1994, Torres-Rosado 1993, Somoza 2003]

Substrates and products:
- cleaves after basic amino acid residues, Arg being preferable to Lys; Rattus norvegicus [Zhukov 1997]
- enzyme does not cleave factor VII R152E mutant; Homo sapiens [Kazama 1995]
- hepsin exhibits trypsin-like catalytic activity that favores Arg at the P1, Thr/Leu/Asn at the P2, Gln/Lys at the P3, and Pro/Lys at the P4 positions; Homo sapiens [Wu 2007]
- hepsin stimulates disulfide-linked microsomal glutathione transferase 1 dimer formation resulting in activation of microsomal glutathione transferase 1 and preferential degradation of microsomal glutathione transferase 1 dimer; Rattus norvegicus [Nakama 2010]
- to study the substrate specificity of type II transmembrane serine proteases internally quenched fluorogenic peptide substrates are used based on the autoactivation sequence of matriptase (RQARVVGG). Positions P4, P3, P2 and P1 are substituted with nonpolar (Ala, Leu), aromatic (Tyr), acid (Glu) and basic (Arg) amino acids, whereas P1 is fixed to Arg. Hepsin shares similarities with matriptase and DESC1, but is markedly more permissive at P2; Homo sapiens [Beliveau 2009]
- Abz-KQSRKFVPY(3-NO2) + H2O -> Abz-KQSR + KFVPY(3-NO2) (peptide sequence from trask); Homo sapiens [Beliveau 2009]
- Abz-RAARVVGGY(3-NO2) + H2O -> Abz-RAAR + VVGGY(3-NO2); Homo sapiens [Beliveau 2009]
- Abz-RKRRGSRGY(3-NO2) + H2O -> Abz-RKRR + GSRGY(3-NO2) (peptide sequence from filaggrin); Homo sapiens [Beliveau 2009]
- Abz-RLARVVGGY(3-NO2) + H2O -> Abz-RLAR + VVGGY(3-NO2); Homo sapiens [Beliveau 2009]
- Abz-RQARAVGGY(3-NO2) + H2O -> Abz-RQAR + AVGGY(3-NO2); Homo sapiens [Beliveau 2009]
- Abz-RQARVVGGY(3-NO2) + H2O -> Abz-RQAR + VVGGY(3-NO2); Homo sapiens [Beliveau 2009]
- Abz-RQARVVGGY(3-NO2) + H2O -> Abz-RQAR + VVGGY(3-NO2) (peptide sequence from matriptase); Homo sapiens [Beliveau 2009]
- Abz-RQARYVGGY(3-NO2) + H2O -> Abz-RQAR + YVGGY(3-NO2); Homo sapiens [Beliveau 2009]
- Abz-RQLRVVGGY(3-NO2) + H2O -> Abz-RQLR + VVGGY(3-NO2); Homo sapiens [Beliveau 2009]
- Abz-RQRRALEKY(3-NO2) + H2O -> Abz-RQRR + ALEKY(3-NO2) (peptide sequence from alphaEbeta7 integrin); Homo sapiens [Beliveau 2009]
- Abz-RQRRVVGGY(3-NO2) + H2O -> Abz-RQRR + VVGGY(3-NO2); Homo sapiens [Beliveau 2009]
- Abz-RQYRVVGGY(3-NO2) + H2O -> Abz-RQYR + VVGGY(3-NO2); Homo sapiens [Beliveau 2009]
- Abz-RRARVVGGY(3-NO2) + H2O -> Abz-RRAR + VVGGY(3-NO2); Homo sapiens [Beliveau 2009]
- Abz-SKGRSLIGY(3-NO2) + H2O -> Abz-SKGR + SLIGY(3-NO2) (peptide sequence from PAR-2); Homo sapiens [Beliveau 2009]
- Abz-SKLRVVGGY(3-NO2) + H2O -> Abz-SKLR + VVGGY(3-NO2) (peptide sequence from proMSP-1); Homo sapiens [Beliveau 2009]
- blood clotting factor IX + H2O -> active blood clotting factor IX; Homo sapiens [Wu 2007]
- blood clotting factor VII + H2O -> active blood clotting factor VII; Homo sapiens [Wu 2007]
- blood clotting factor XII + H2O -> active blood clotting factor XII; Homo sapiens [Wu 2007]
- Boc-Gln-Ala-Arg-AMC + H2O -> ?; Homo sapiens [Beliveau 2009]
- Boc-QAR-7-amido-4-methylcoumarin + H2O -> Boc-QAR + 7-amino-4-methylcoumarin; Homo sapiens [Damalanka 2019]
- epidermal growth factor receptor + H2O -> ? (hepsin cleavage of epidermal growth factor receptor is not dependent on receptor tyrosine phosphorylation); Homo sapiens [Chen 2010]
- factor X + H2O -> ? (activates factor X in the presence of factor VII); Homo sapiens [Kazama 1995]
- Glu-Pro-Arg-4-nitroanilide + H2O -> ?; Homo sapiens [Somoza 2003]
- hepatocyte growth factor precursor + H2O -> ? (the catalytic domain of hepsin is a highly efficient activator (50% activation at 3.4 nM) of hepatocyte growth factor, the optimal P4-P1 substrate preference for hepsin sequence is Lys-Gln-Leu-Arg which exactly matches the activation sequence of hepatocyte growth factor precursor); Homo sapiens [Owen 2010]
- L-Asp-L-Ala-L-Ala-L-Arg-4-nitroanilide + H2O -> L-Asp-L-Ala-L-Ala-L-Arg + 4-nitroaniline; Homo sapiens [Raevskaya 2010]
- L-Asp-L-Lys-(gamma-Cbo)-L-Pro-L-Arg-4-nitroanilide + H2O -> L-Asp-L-Lys-(gamma-Cbo)-L-Pro-L-Arg + 4-nitroaniline; Homo sapiens [Raevskaya 2010]
- laminin-332 + H2O -> ? (by Western blotting and mass spectrometry, it is shown that hepsin cleaves the beta3 chain of rat Laminin-332. N-terminal sequencing identifies the cleavage site at beta3 Arg245, in a sequence context (SQLR245 cleavage LQGSCFC) conserved among species and in remarkable agreement with reported consensus target sequences for hepsin activity); Homo sapiens [Tripathi 2008]
- microsomal glutathione S-transferase 1 + H2O -> active microsomal glutathione S-transferase (hepsin seems to activate through microsomal glutathione S-transferase 1 dimer formation); Rattus norvegicus [Kunii 2006]
- N-acetyl-KQLR-7-amido-4-methylcoumarin + H2O -> N-acetyl-KQLR + 7-amino-4-methylcoumarin; Homo sapiens [Koschubs 2012]
- N-acetyl-L-Lys-L-Arg-L-Leu-L-Arg-7-amido-4-carbamoylmethylcoumarin + H2O -> ?; Homo sapiens [Owen 2010]
- N-benzoyl-Ile-Glu-Phe-Ser-Arg-4-nitroanilide + H2O -> ?; Cricetulus griseus, Homo sapiens, Papio ursinus [Kurachi 1994]
- N-benzoyl-Leu-Ser-Arg-4-nitroanilide + H2O -> ?; Cricetulus griseus, Homo sapiens, Papio ursinus [Kurachi 1994, Torres-Rosado 1993]
- N-benzoyl-Phe-Val-Arg-4-nitroanilide + H2O -> ?; Cricetulus griseus, Homo sapiens, Papio ursinus [Kurachi 1994]
- N-benzyloxycarbonyl-Ala-Arg-Arg 4-methylcoumarin 7-amide + H2O -> N-benzyloxycarbonyl-Ala-Arg-Arg + 7-amino-4-methylcoumarin (weak substrate); Rattus norvegicus [Zhukov 1997]
- N-tert-butyloxycarbonyl-Gly-Lys-Arg 4-methylcoumarin 7-amide + H2O -> N-tert-butyloxycarbonyl-Gly-Lys-Arg + 7-amino-4-methylcoumarin (weak substrate); Rattus norvegicus [Zhukov 1997]
- pro-hepatocyte growth factor + H2O -> active hepatocyte growth factor; Mus musculus [Li 2009]
- pro-hepatocyte growth factor + H2O -> active hepatocyte growth factor (hepsin-mediated pro-HGF activation may be critical in the pathogenesis of human prostate cancer); Homo sapiens [Wu 2007]
- pro-macrophage-stimulating protein + H2O -> ? (the cleavage site is between Arg(483) and Val(484). At least 50% of the substrate is processed within 1 h at a hepsin concentration of 2.4 nM and at a molar enzyme to substrate ratio of 1:500); Homo sapiens [Ganesan 2011]
- pro-urokinase + H2O -> active urokinase; Homo sapiens [Wu 2007]
- prostasin pro-peptide + H2O -> prostasin (hepsin activates prostasin, cleavage occurs at Arg44); Homo sapiens [Chen 2010]
- S2366 + H2O -> ?; Homo sapiens [Kirchhofer 2005]
- single-chain hepatocyte growth factor + H2O -> two-chain hepatocyte growth factor (efficiently converted by soluble form of hepsin comprising the entire extracellular domain); Homo sapiens [Kirchhofer 2005]
- Suc-Leu-Leu-Val-Tyr-4-methylcoumaryl-7-amide + H2O -> ? (2% active with the purifed enzyme); Rattus norvegicus [Kunii 2006]
- t-butyloxycarbonyl-Ala-Gly-Pro-Arg-4-methylcoumaryl-7-amide + H2O -> ? (12% active with the purifed enzyme); Rattus norvegicus [Kunii 2006]
- t-butyloxycarbonyl-Gln-Ala-Arg-7-amido-4-methylcoumaryl-7-amide + H2O -> t-butyloxycarbonyl-Gln-Ala-Arg + 7-amino-4-methylcoumarin; Homo sapiens [Subedi 2016]
- t-butyloxycarbonyl-Gln-Arg-Arg-4-methylcoumaryl-7-amide + H2O -> ? (100% active with the purifed enzyme); Rattus norvegicus [Kunii 2006]
- t-butyloxycarbonyl-Gln-Gly-Arg-4-methylcoumaryl-7-amide + H2O -> ? (58% active with the purifed enzyme); Rattus norvegicus [Kunii 2006]
- t-butyloxycarbonyl-Glu-Ala-Arg-4-methylcoumaryl-7-amide + H2O -> ? (41% active with the purifed enzyme); Rattus norvegicus [Kunii 2006]
- t-butyloxycarbonyl-Glu-Lys-Lys-4-methylcoumaryl-7-amide + H2O -> ? (8% active with the purifed enzyme); Rattus norvegicus [Kunii 2006]
- t-butyloxycarbonyl-Gly-Lys-Arg-4-methylcoumaryl-7-amide + H2O -> ? (25% active with the purifed enzyme); Rattus norvegicus [Kunii 2006]
- t-butyloxycarbonyl-Leu-Lys-Arg-4-methylcoumaryl-7-amide + H2O -> ? (19% active with the purifed enzyme); Rattus norvegicus [Kunii 2006]
- t-butyloxycarbonyl-Leu-Ser-Thr-Arg-4-methylcoumaryl-7-amide + H2O -> ? (13% active with the purifed enzyme); Rattus norvegicus [Kunii 2006]
- t-butyloxycarbonyl-Val-Pro-Arg-4-methylcoumaryl-7-amide + H2O -> ? (20% active with the purifed enzyme); Rattus norvegicus [Kunii 2006]
- tert-butyloxycarbonyl-Gln-Ala-Arg 4-methylcoumarin 7-amide + H2O -> tert-butyloxycarbonyl-Gln-Ala-Arg + 7-amino-4-methylcoumarin (weak substrate); Rattus norvegicus [Zhukov 1997]
- tert-butyloxycarbonyl-Gln-Arg-Arg 4-methylcoumarin 7-amide + H2O -> tert-butyloxycarbonyl-Gln-Arg-Arg + 7-amino-4-methylcoumarin; Rattus norvegicus [Zhukov 1997]
- tert-Butyloxycarbonyl-Val-Pro-Arg 4-methylcoumarin 7-amide + H2O -> tert-Butyloxycarbonyl-Val-Pro-Arg + 7-amino-4-methylcoumarin (weak substrate); Rattus norvegicus [Zhukov 1997]
- Z-Phe-Arg-4-methylcoumaryl-7-amide + H2O -> ? (9% active with the purifed enzyme); Rattus norvegicus [Kunii 2006]
- zymogen factor VII + H2O -> factor VIIa (cleaves between Arg152 and Ile153); Homo sapiens [Kazama 1995]

Metals and ions:
- Ca2+ (optimal concentration: 5 mM); Homo sapiens [Kazama 1995]

Activators (+):
- pepstatin A (21% activation at 0.1 mM); Rattus norvegicus [Zhukov 1997]
- resveratrol (hepsin activity increases in dose-dependent manner in the presence of resveratrol); Homo sapiens [Raevskaya 2010]

Inhibitors (-):
- antibody hH35 potently inhibits hepsin enzymatic activity at nanomolar concentrations, showing non-linear, slow, tight-binding inhibition; Homo sapiens [Koschubs 2012]
- hepatocyte growth factor activator inhibitor 1 and hepatocyte growth factor activator inhibitor 2; Homo sapiens [Wu 2007]
- no inhibition by soybean trypsin inhibitor and tissue factor pathway inhibitor; Homo sapiens [Kazama 1995]
- synthesis of a heterobivalent inhibitor, targeting both hepsin and prostate-specific membrane antigen, EC 3.4.17.21. The compound is based on an amidine-containing indole analog linked with Lys-urea-Glu for binding to prostate-specific membrane antigen, and the optical dye SulfoCy7. Compound shows selective binding and retention in both prostate-specific membrane antigen and hepsin high-expressing cells; Homo sapiens [Subedi 2016]
- (S)-N-(4-bromobenzyl)-4-(3-(3-carbamimidoylphenyl)-2-(naphthalene-2-sulfonamido)propanoyl)piperazine-1-carboxamide (inhibitor shows potency and selectivity for hepsin over matriptase and hepatocyte growth factor activator); Homo sapiens [Franco 2015]
- 1-[6-(6-methyl-3H-indol-2-yl)pyridin-2-yl]cyclohexan-1-ol (compounds exhibits inhibition of invasion and migration of hepsin-overexpressing cell line. The selective inhibition of hepsin is likely due to interactions of the midine group at the S1 site with the cyclohexyl ring from the 2-aryl group projecting towards the S1' site and the tert-hydroxyl group interacting with His57 side-chain); Homo sapiens [Goswami 2015]
- 3,4-dichloroisocoumarin (94% inhibition at 0.1 mM); Rattus norvegicus [Zhukov 1997]
- 4-(2-aminoethyl)-benzenesulfonylfluoride hydrochloride (residual hepsin activity: 0%); Homo sapiens [Beliveau 2009]
- 4-amidinophenylmethylsulfonyl fluoride (complete inhibition at 1 mM); Homo sapiens [Kazama 1995]
- 4-methylumbelliferyl p-guanidinobenzoate (irreversible inhibitor); Homo sapiens [Beliveau 2009]
- 9-fluorenylmethyloxycarbonyl-NR-ketobenzothiazole (potent and selective inhibitor for hepsin over matriptase); Homo sapiens [Damalanka 2019]
- alpha1-Aantichymotrypsin (residual hepsin activity: 88%); Homo sapiens [Beliveau 2009]
- alpha1-antitrypsin (residual hepsin activity: 67%); Homo sapiens [Beliveau 2009]
- alpha2-antiplasmin (residual hepsin activity: 1%); Homo sapiens [Beliveau 2009]
- anthralin (at 0.067 mM anthralin the hepsin activity is reduced by more than 70%); Homo sapiens [Raevskaya 2010]
- antithrombin III (76% inhibition at 0.003 mM, 1U/ml heparin enhances inhibition); Homo sapiens [Kazama 1995]
- antithrombin III (residual hepsin activity: 0%); Homo sapiens [Beliveau 2009]
- Aprotinin (90% inhibition at 0.008 mM); Homo sapiens [Kazama 1995]
- Aprotinin (residual hepsin activity: 1%); Homo sapiens [Beliveau 2009]
- CaCl2 (43% inhibition at 1 mM, with t-butyloxycarbonyl-Gln-Arg-Arg-4-methylcoumaryl-7-amide as substrate); Rattus norvegicus [Kunii 2006]
- diisopropylfluorophosphate (complete inhibition at 5 mM); Rattus norvegicus [Zhukov 1997]
- dithiothreitol (94% inhibition at 10 mM, with t-butyloxycarbonyl-Gln-Arg-Arg-4-methylcoumaryl-7-amide as substrate); Rattus norvegicus [Kunii 2006]
- E64 (31% inhibition at 0.1 mM, with t-butyloxycarbonyl-Gln-Arg-Arg-4-methylcoumaryl-7-amide as substrate); Rattus norvegicus [Kunii 2006]
- EDTA (8% inhibition at 1 mM, with t-butyloxycarbonyl-Gln-Arg-Arg-4-methylcoumaryl-7-amide as substrate); Rattus norvegicus [Kunii 2006]
- Glu-Gly-Arg-chloromethyl ketone (irreversible covalent inhibitor); Homo sapiens [Tripathi 2008]
- hepatocyte growth factor activator inhibitor-1-derived Kunitz domain inhibitor (KD1, inhibits cleavage of laminin-332 in a dose-dependent manner); Homo sapiens [Tripathi 2008]
- hepatocyte growth factor activator inhibitor-1B (potent inhibitor of hepsin); Homo sapiens [Kirchhofer 2005]
- hepatocyte growth factor activator inhibitor-2 (potent inhibitor of hepsin); Homo sapiens [Kirchhofer 2005]
- leupeptin (96% inhibition at 0.1 mM, with t-butyloxycarbonyl-Gln-Arg-Arg-4-methylcoumaryl-7-amide as substrate); Rattus norvegicus [Kunii 2006]
- leupeptin (99% inhibition at 0.1 mM); Rattus norvegicus [Zhukov 1997]
- leupeptin (residual hepsin activity: 4%); Homo sapiens [Beliveau 2009]
- MgCl2 (21% inhibition at 1 mM, with t-butyloxycarbonyl-Gln-Arg-Arg-4-methylcoumaryl-7-amide as substrate); Rattus norvegicus [Kunii 2006]
- N-[1-(1,3-benzothiazol-2-yl)-5-carbamimidamido-1-oxopentan-2-yl]-N2-(20-[3,3-dimethyl-5-sulfo-2-[(1E)-3-[(4E)-4-[(2E)-2-(1,3,3-trimethyl-5-sulfo-1,3-dihydro-2H-indol-2-ylidene)ethylidene]cyclohex-1-en-1-yl]prop-1-en-1-yl]-3H-indolium-1-yl]-16-oxo-4,7,10,13-tetraoxa-15-azaicosan-1-oyl)-L-leucinamide (Leu-Arg dipeptide, attached to dye SulfoCy7. Compound shows 1000fold selectivtiy for hepsin over matriptase and selective uptake and retention in hepsin-overexpressing cells); Homo sapiens [Kim 2019]
- N-alpha-p-tosyl-L-lysine chloromethyl ketone (12% inhibition at 0.1 mM, with t-butyloxycarbonylc-Gln-Arg-Arg-4-methylcoumaryl-7-amide as substrate); Rattus norvegicus [Kunii 2006]
- N-ethylmaleimide (25% inhibition at 1 mM, with t-butyloxycarbonyl-Gln-Arg-Arg-4-methylcoumaryl-7-amide as substrate); Rattus norvegicus [Kunii 2006]
- N-tosyl-L-phenylalanine chloromethyl ketone (13% inhibition at 0.1 mM, with t-butyloxycarbonyl-Gln-Arg-Arg-4-methylcoumaryl-7-amide as substrate); Rattus norvegicus [Kunii 2006]
- N2-acetyl-N-[1-(1,3-benzothiazol-2-yl)-5-carbamimidamido-1-oxopentan-2-yl]-L-leucinamide (inhibitor based on tetrapeptide hepsin inhibitor acetyl-KQLR-ketothiazole. Hepsin affinity of the (R)-epimer is similar to that of the corresponding (S)-epimer); Homo sapiens [Kwon 2016]
- N2-acetyl-N-[5-carbamimidamido-1-oxo-1-(1,3-thiazol-2-yl)pentan-2-yl]-L-leucinamide (inhibitor based on tetrapeptide hepsin inhibitor acetyl-KQLR-ketothiazole. Hepsin affinity of the (R)-epimer is similar to that of the corresponding (S)-epimer); Homo sapiens [Kwon 2016]
- NaN3 (34% inhibition at 1 mM, with t-butyloxycarbonyl-Gln-Arg-Arg-4-methylcoumaryl-7-amide as substrate); Rattus norvegicus [Kunii 2006]
- PEGylated Kunitz domain-1 (potent hepsin active site inhibitor derived from hepatocyte growth factor activator inhibitor-1); Mus musculus [Li 2009]
- phenylmethanesulfonyl fluoride (80% inhibition at 1 mM); Rattus norvegicus [Zhukov 1997]
- plasminogen activator inhibitor-1 (residual hepsin activity: 0%); Homo sapiens [Beliveau 2009]
- serpinB12 forms a covalent complex with hepsin. Hepsin cleaves the reactive-site loop after the Arg residue; Homo sapiens [Niehaus 2015]
- Soybean trypsin inhibitor (residual hepsin activity: 78%); Homo sapiens [Beliveau 2009]
- ZnSO4 (26% inhibition at 1 mM); Rattus norvegicus [Zhukov 1997]
- ZnSO4 (59% inhibition at 1 mM, with t-butyloxycarbonyl-Gln-Arg-Arg-4-methylcoumaryl-7-amide as substrate); Rattus norvegicus [Kunii 2006]

Ki:
- 0.0000017 mM for 9-fluorenylmethyloxycarbonyl-NR-ketobenzothiazole (pH not specified in the publication, temperature not specified in the publication); Homo sapiens [Damalanka 2019]
- 0.000003 mM for N2-acetyl-N-[1-(1,3-benzothiazol-2-yl)-5-carbamimidamido-1-oxopentan-2-yl]-L-leucinamide (pH not specified in the publication, temperature not specified in the publication); Homo sapiens [Kwon 2016]
- 0.00002 mM for PEGylated Kunitz domain-1 (apparent value); Mus musculus [Li 2009]
- 0.000022 mM for N-[1-(1,3-benzothiazol-2-yl)-5-carbamimidamido-1-oxopentan-2-yl]-N2-(20-[3,3-dimethyl-5-sulfo-2-[(1E)-3-[(4E)-4-[(2E)-2-(1,3,3-trimethyl-5-sulfo-1,3-dihydro-2H-indol-2-ylidene)ethylidene]cyclohex-1-en-1-yl]prop-1-en-1-yl]-3H-indolium-1-yl]-16-oxo-4,7,10,13-tetraoxa-15-azaicosan-1-oyl)-L-leucinamide (pH not specified in the publication, temperature not specified in the publication); Homo sapiens [Kim 2019]
- 0.000022 mM for N2-acetyl-N-[5-carbamimidamido-1-oxo-1-(1,3-thiazol-2-yl)pentan-2-yl]-L-leucinamide (pH not specified in the publication, temperature not specified in the publication); Homo sapiens [Kwon 2016]
- 0.0001 mM for 1-[6-(6-methyl-3H-indol-2-yl)pyridin-2-yl]cyclohexan-1-ol (pH not specified in the publication, temperature not specified in the publication); Homo sapiens [Goswami 2015]
- 0.001 mM for hepatocyte growth factor activator inhibitor-1B (completely inhibits); Homo sapiens [Kirchhofer 2005]
- 0.001 mM for hepatocyte growth factor activator inhibitor-2 (completely inhibits); Homo sapiens [Kirchhofer 2005]

References:
[Leytus 1988] Leytus, S.P.; Loeb, K.R.; Hagen, F.S.; Kurachi, K.; Davie, E.W. A novel trypsin-like serine protease (hepsin) with a putative transmembrane domain expressed by human liver and hepatoma cells (1988), Biochemistry, 27, 1067-1074.
[Zhukov 1997] Zhukov, A.; Hellman, U.; Ingelman-Sundberg, M. Purification and characterization of hepsin from rat liver microsomes (1997), Biochim. Biophys. Acta, 1337, 85-95.
[Tsuji 1991a] Tsuji, A.; Torres-Rosado, A.; Arai, T.; Chou, S.H.; Kurachi, K. Characterization of hepsin, a membrane bound protease (1991), Biomed. Biochim. Acta, 50, 791-793.
[Srikantan 2002] Srikantan, V.; Valladares, M.; Rhim, J.S.; Moul, J.W.; Srivastava, S. Hepsin inhibits cell growth/invasion in prostate cancer cells (2002), Cancer Res., 62, 6812-6816.
[Tsuji 1991b] Tsuji, A.; Torres-Rosado, A.; Arai, T.; Le Beau, M.M.; Lemons, R.S.; Chou, S.H.; Kurachi, K. Hepsin, a cell membrane-associated protease. Characterization, tissue distribution, and gene localization (1991), J. Biol. Chem., 266, 16948-16953.
[Kazama 1995] Kazama, Y.; Hamamoto, T.; Foster, D.C.; Kisiel, W. Hepsin, a putative membrane-associated serine protease, activates human factor VII and initiates a pathway of blood coagulation on the cell surface leading to thrombin formation (1995), J. Biol. Chem., 270, 66-72.
[Kurachi 1994] Kurachi, K.; Torres-Rosado, A.; Tsuji, A. Hepsin (1994), Methods Enzymol., 244, 100-114.
[Torres-Rosado 1993] Torres-Rosado, A.; O'Shea, K.S.; Tsuji, A.; Chou, S.H.; Kurachi, K. Hepsin, a putative cell-surface serine protease, is required for mammalian cell growth (1993), Proc. Natl. Acad. Sci. USA, 90, 7181-7185.
[Somoza 2003] Somoza, J.R.; Ho, J.D.; Luong, C.; Ghate, M.; Sprengeler, P.A.; Mortara, K.; Shrader, W.D.; Sperandio, D.; Chan, H.; McGrath, M.E.; Katz, B.A. The structure of the extracellular region of human hepsin reveals a serine protease domain and a novel scavenger receptor cysteine-rich (SRCR) domain (2003), Structure, 11, 1123-1131.
[Zhang 2005] Zhang, J.L.; Zhao, W.G.; Wu, K.L.; Wang, K.; Zhang, X.; Gu, C.F.; Li, Y.; Zhu, Y.; Wu, J.G. Human hepatitis B virus X protein promotes cell proliferation and inhibits cell apoptosis through interacting with a serine protease hepsin (2005), Arch. Virol., 150, 721-741.
[Li 2005] Li, Y.; Yu, Z.; Zhao, X.; Shen, S. Identification and characterization of hepsin/-TM, a non-transmembrane hepsin isoform (2005), Biochim. Biophys. Acta, 1681, 157-165.
[Klezovitch 2004] Klezovitch, O.; Chevillet, J.; Mirosevich, J.; Roberts, R.L.; Matusik, R.J.; Vasioukhin, V. Hepsin promotes prostate cancer progression and metastasis (2004), Cancer Cell, 6, 185-195.
[Kirchhofer 2005] Kirchhofer, D.; Peek, M.; Lipari, M.T.; Billeci, K.; Fan, B.; Moran, P. Hepsin activates pro-hepatocyte growth factor and is inhibited by hepatocyte growth factor activator inhibitor-1B (HAI-1B) and HAI-2 (2005), FEBS Lett., 579, 1945-1950.
[Nakamura 2006] Nakamura, K.; Nasu, Y.; Hongo, A.; Matsuo, T.; Kodama, J.; Ebara, S.; Nagai, A.; Abrzua, F.; Kumon, H.; Hiramatsu, Y. Hepsin shows inhibitory effects through apoptotic pathway on ovarian cancer cell lines (2006), Int. J. Oncol., 28, 393-398.
[Roemer 2004] Roemer, A.; Schwettmann, L.; Jung, M.; Stephan, C.; Roigas, J.; Kristiansen, G.; Loening, S.A.; Lichtinghagen, R.; Jung, K. The membrane proteases adams and hepsin are differentially expressed in renal cell carcinoma. Are they potential tumor markers? (2004), J. Urol., 172, 2162-2166.
[Matsuo 2008] Matsuo, T.; Nakamura, K.; Takamoto, N.; Kodama, J.; Hongo, A.; Abrzua, F.; Nasu, Y.; Kumon, H.; Hiramatsu, Y. Expression of the serine protease hepsin and clinical outcome of human endometrial cancer (2008), Anticancer Res., 28, 159-164.
[Kunii 2006] Kunii, D.; Shimoji, M.; Nakama, S.; Ikebe, M.; Hachiman, T.; Sato, I.; Tamaki, A.; Yamazaki, K.; Aniya, Y. Purification of liver serine protease which activates microsomal glutathione S-transferase: possible involvement of hepsin (2006), Biol. Pharm. Bull., 29, 868-874.
[Wu 2007] Wu, Q.; Parry, G. Hepsin and prostate cancer (2007), Front. Biosci., 12, 5052-5059.
[Pal 2006] Pal, P.; Xi, H.; Kaushal, R.; Sun, G.; Jin, C.H.; Jin, L.; Suarez, B.K.; Catalona, W.J.; Deka, R. Variants in the HEPSIN gene are associated with prostate cancer in men of European origin (2006), Hum. Genet., 120, 187-192.
[Beliveau 2009] Beliveau, F.; Desilets, A.; Leduc, R. Probing the substrate specificities of matriptase, matriptase-2, hepsin and DESC1 with internally quenched fluorescent peptides (2009), FEBS J., 276, 2213-2226.
[Miao 2008] Miao, J.; Mu, D.; Ergel, B.; Singavarapu, R.; Duan, Z.; Powers, S.; Oliva, E.; Orsulic, S. Hepsin colocalizes with desmosomes and induces progression of ovarian cancer in a mouse model (2008), Int. J. Cancer, 123, 2041-2047.
[Nakamura 2008] Nakamura, K.; Takamoto, N.; Abarzua, F.; Hongo, A.; Kodama, J.; Nasu, Y.; Kumon, H.; Hiramatsu, Y. Hepsin inhibits the cell growth of endometrial cancer (2008), Int. J. Mol. Med., 22, 389-397.
[Tripathi 2008] Tripathi, M.; Nandana, S.; Yamashita, H.; Ganesan, R.; Kirchhofer, D.; Quaranta, V. Laminin-332 is a substrate for hepsin, a protease associated with prostate cancer progression (2008), J. Biol. Chem., 283, 30576-30584.
[Halabian 2009] Halabian, R.; Roudkenar, M.H.; Esmaeili, N.S.; Masroori, N.; Roushandeh, A.M.; Najafabadi, A.J. Establishment of a cell line expressing recombinant factor VII and its subsequent conversion to active form FVIIa through hepsin by genetic engineering method (2009), Vox Sang., 96, 309-315.
[Owen 2010] Owen, K.A.; Qiu, D.; Alves, J.; Schumacher, A.M.; Kilpatrick, L.M.; Li, J.; Harris, J.L.; Ellis, V. Pericellular activation of hepatocyte growth factor by the transmembrane serine proteases matriptase and hepsin, but not by the membrane-associated protease uPA (2010), Biochem. J., 426, 219-228.
[Nakama 2010] Nakama, S.; Oshiro, N.; Aniya, Y. Activation of rat liver microsomal glutathione transferase by hepsin (2010), Biol. Pharm. Bull., 33, 561-567.
[Li 2009] Li, W.; Wang, B.E.; Moran, P.; Lipari, T.; Ganesan, R.; Corpuz, R.; Ludlam, M.J.; Gogineni, A.; Koeppen, H.; Bunting, S.; Gao, W.Q.; Kirchhofer, D. Pegylated kunitz domain inhibitor suppresses hepsin-mediated invasive tumor growth and metastasis (2009), Cancer Res., 69, 8395-8402.
[Chen 2010] Chen, M.; Chen, L.M.; Lin, C.Y.; Chai, K.X. Hepsin activates prostasin and cleaves the extracellular domain of the epidermal growth factor receptor (2010), Mol. Cell. Biochem., 337, 259-266.
[Holt 2010] Holt, S.K.; Kwon, E.M.; Lin, D.W.; Ostrander, E.A.; Stanford, J.L. Association of hepsin gene variants with prostate cancer risk and prognosis (2010), Prostate, 70, 1012-1019.
[Nandana 2010] Nandana, S.; Ellwood-Yen, K.; Sawyers, C.; Wills, M.; Weidow, B.; Case, T.; Vasioukhin, V.; Matusik, R. Hepsin cooperates with MYC in the progression of adenocarcinoma in a prostate cancer mouse model (2010), Prostate, 70, 591-600.
[Koschubs 2012] Koschubs, T.; Dengl, S.; Duerr, H.; Kaluza, K.; Georges, G.; Hartl, C.; Jennewein, S.; Lanzendoerfer, M.; Auer, J.; Stern, A.; Huang, K.S.; Packman, K.; Gubler, U.; Kostrewa, D.; Ries, S.; Hansen, S.; Kohnert, U.; Cramer, P.; Mundigl, O. Allosteric antibody inhibition of human Hepsin protease (2012), Biochem. J., 442, 483-494.
[Raevskaya 2010] Raevskaya, A.A.; Kuznetsova, E.M.; Savvateeva, M.V.; Severin, S.E. Isolation, purification, and study of properties of recombinant hepsin from Escherichia coli (2010), Biochemistry, 75, 866-872.
[Ganesan 2011] Ganesan, R.; Kolumam, G.A.; Lin, S.J.; Xie, M.H.; Santell, L.; Wu, T.D.; Lazarus, R.A.; Chaudhuri, A.; Kirchhofer, D. Proteolytic activation of pro-macrophage-stimulating protein by hepsin (2011), Mol. Cancer Res., 9, 1175-1186.
[Khandekar 2014] Khandekar, G.; Jagadeeswaran, P. Role of hepsin in factor VII activation in zebrafish (2014), Blood Cells Mol. Dis., 52, 76-81.
[Zhang 2015] Zhang, C.; Zhang, M.; Wu, Q.; Peng, J.; Ruan, Y.; Gu, J. Hepsin inhibits CDK11p58 IRES activity by suppressing unr expression and eIF-2alpha phosphorylation in prostate cancer (2015), Cell. Signal., 27, 789-797.
[Hsu 2012] Hsu, Y.C.; Huang, H.P.; Yu, I.S.; Su, K.Y.; Lin, S.R.; Lin, W.C.; Wu, H.L.; Shi, G.Y.; Tao, M.H.; Kao, C.H.; Wu, Y.M.; Martin, P.E.; Lin, S.Y.; Yang, P.C.; Lin, S.W. Serine protease hepsin regulates hepatocyte size and hemodynamic retention of tumor cells by hepatocyte growth factor signaling in mice (2012), Hepatology, 56, 1913-1923.
[Niehaus 2015] Niehaus, J.Z.; Miedel, M.T.; Good, M.; Wyatt, A.N.; Pak, S.C.; Silverman, G.A.; Luke, C.J. SERPINB12 is a slow-binding inhibitor of granzyme A and hepsin (2015), Biochemistry, 54, 6756-6759 .
[Kim 2019] Kim, K.; Kwon, H.; Choi, D.; Lim, T.; Minn, I.; Son, S.H.; Byun, Y. Design and synthesis of dye-conjugated hepsin inhibitors (2019), Bioorg. Chem., 89, 102990 .
[Franco 2015] Franco, F.M.; Jones, D.E.; Harris, P.K.; Han, Z.; Wildman, S.A.; Jarvis, C.M.; Janetka, J.W. Structure-based discovery of small molecule hepsin and HGFA protease inhibitors Evaluation of potency and selectivity derived from distinct binding pockets (2015), Bioorg. Med. Chem., 23, 2328-2343 .
[Goswami 2015] Goswami, R.; Wohlfahrt, G.; Toermaekangas, O.; Moilanen, A.; Lakshminarasimhan, A.; Nagaraj, J.; Arumugam, K.N.; Mukherjee, S.; Chacko, A.R.; Krishnamurthy, N.R.; Jaleel, M.; Palakurthy, R.K.; Samiulla, D.S.; Ramachandra, M. Structure-guided discovery of 2-aryl/pyridin-2-yl-1H-indole derivatives as potent and selective hepsin inhibitors (2015), Bioorg. Med. Chem. Lett., 25, 5309-5314 .
[Kwon 2016] Kwon, H.; Kim, Y.; Park, K.; Choi, S.A.; Son, S.H.; Byun, Y. Structure-based design, synthesis, and biological evaluation of Leu-Arg dipeptide analogs as novel hepsin inhibitors (2016), Bioorg. Med. Chem. Lett., 26, 310-314 .
[Brunati 2015] Brunati, M.; Perucca, S.; Han, L.; Cattaneo, A.; Consolato, F.; Andolfo, A.; Schaeffer, C.; Olinger, E.; Peng, J.; Santambrogio, S.; Perrier, R.; Li, S.; Bokhove, M.; Bachi, A.; Hummler, E.; Devuyst, O.; Wu, Q.; Jovine, L.; Rampoldi, L. The serine protease hepsin mediates urinary secretion and polymerisation of Zona Pellucida domain protein uromodulin (2015), eLife, 4, e08887 .
[Subedi 2016] Subedi, M.; Minn, I.; Chen, J.; Kim, Y.; Ok, K.; Jung, Y.W.; Pomper, M.G.; Byun, Y. Design, synthesis and biological evaluation of PSMA/hepsin-targeted heterobivalent ligands (2016), Eur. J. Med. Chem., 118, 208-218 .
[Sroka 2015] Sroka, W.D.; Adamowski, M.; Slupski, P.; Siodmiak, J.; Jarzemski, P.; Odrowaz-Sypniewska, G.; Marszall, M.P. Alpha-methylacyl-CoA racemase and hepsin as urinary prostate cancer markers (2015), Int. J. Biol. Markers, 30, e401-e406 .
[Damalanka 2019] Damalanka, V.C.; Han, Z.; Karmakar, P.; ODonoghue, A.J.; La Greca, F.; Kim, T.; Pant, S.M.; Helander, J.; Klefstroem, J.; Craik, C.S.; Janetka, J.W. Discovery of selective matriptase and hepsin serine protease inhibitors useful chemical tools for cancer cell biology (2019), J. Med. Chem., 62, 480-490 .
[Wilkinson 2017] Wilkinson, D.J.; Desilets, A.; Lin, H.; Charlton, S.; Del Carmen Arques, M.; Falconer, A.; Bullock, C.; Hsu, Y.C.; Birchall, K.; Hawkins, A.; Thompson, P.; Ferrell, W.R.; Lockhart, J.; Plevin, R.; Zhang, Y.; Blain, E.; Lin, S.W.; Leduc, R.; Milner, J.M.; Rowan, A.D. The serine proteinase hepsin is an activator of pro-matrix metalloproteinases molecular mechanisms and implications for extracellular matrix turnover (2017), Sci. Rep., 7, 16693 .